6-phospho-beta-glucosidase
KEGG ortholog K01222
Symbol: celF
EC: 3.2.1.86

## Reactions catalysed
* 6-Phospho-beta-D-glucosyl-(1,4)-D-glucose + H2O <=> D-Glucose + D-Glucose 6-phosphate (R00839)
* Arbutin 6-phosphate + H2O <=> Hydroquinone + beta-D-Glucose 6-phosphate (R05133)
* Salicin 6-phosphate + H2O <=> Salicyl alcohol + beta-D-Glucose 6-phosphate (R05134)

## Pathways
* Glycolysis / Gluconeogenesis (map00010)
* Starch and sucrose metabolism (map00500)

## Functional classification
* Enzymes > 3. Hydrolases > 3.2  Glycosylases > 3.2.1  Glycosidases, i.e. enzymes that hydrolyse O- and S-glycosyl compounds > 3.2.1.86  6-phospho-beta-glucosidase

## Genes in model organisms
* Escherichia coli K-12 MG1655: chbF
* Bacillus subtilis subsp. subtilis 168: licH

## Cross-references
* COG: COG1486
* GO: 0008706
* CAZy: GT4

## References
* Parker LL and Hall BG. Characterization and nucleotide sequence of the cryptic cel operon of Escherichia coli K12. Genetics 124:455-71 (1990) PMID:2179047
* Thompson J et al. Cellobiose-6-phosphate hydrolase (CelF) of Escherichia coli: characterization and assignment to the unusual family 4 of glycosylhydrolases. J Bacteriol 181:7339-45 (1999) doi:10.1128/JB.181.23.7339-7345.1999
